Enzyme: linalool isomerase
EC 5.4.4.8
Class: Isomerases > Intramolecular transferases > Transferring hydroxy groups
Systematic name: (RS)-linalool hydroxymutase
Also called: 3,1-hydroxyl-Delta1-Delta2-mutase (linalool isomerase)

[Reaction]
* (RS)-linalool = geraniol

[Reactions in KEGG]
* Linalool <=> Geraniol (R11866)

[Substrates]
* (RS)-linalool

[Products]
* geraniol

[Comment]
* Isolated from the bacterium Thauera linaloolentis grown on (RS)-linalool as the sole source of carbon. Unlike EC 5.4.4.4, geraniol isomerase, which only acts on (S)-linalool, this enzyme acts equally well on both enantiomers.

[Orthologs]
* linalool isomerase (lis, K22963)

[History]
* EC 5.4.4.8 created 2017

[References]
* Marmulla R et al. Linalool isomerase, a membrane-anchored enzyme in the anaerobic monoterpene degradation in Thauera linaloolentis 47Lol. BMC Biochem 17:6 (2016) PMID:26979141
